Sketch of Hedgehog (Hh) signaling pathway
Hedgehog signaling pathway in colorectal cancer: function, mechanism, and therapy. Chuanqing Wu, et al. Onco Targets Ther. 2017;10:3249-3259. PMC5501640, F1

The sketch of Hedgehog (Hh) signaling pathway. The Hh signaling pathway contains three Hh homologs: Sonic Hh, Indian Hh, and Desert Hh. (A) When the ligand is absent (“Off” state), the patched (Ptc) receptor inhibits the downstream protein Smoothened (SMO). Henceforth, glioma-associated oncogene homolog (Gli) proteins are sequestered by Suppressor of Fused (SuFu). The Hh pathway is, generally, inhibited at “Off” state. (B) After activation of the Hh ligand, Hh proteins are released from the signaling cell. Hh then subsequently binds (“On” state) to PtcH, removing the inhibition and further activating SMO. SMO then regulates the downstream transduction molecules of Gli proteins (Gli1, Gli2, and Gli3). Gli proteins are subsequently transferred to the nuclei and they exert their transduction functions.

Text mining of the figure suggests these Homo sapiens genes: SMO, GLI3, GLI2, GSK3B, SUFU, BOC
